# Sphingoid bases

SwissLipids class SLM:000390097.
Parent class: Sphingoid bases and derivatives
Formula: C3H9NO2R
SMILES: [NH3+][C@@H](CO)[C@H](O)[*]
ChEBI: CHEBI:84410
Lipid structures in the class: 15
PMIDs: 14741383

H2O + sphingosylphosphocholine => choline phosphate + H+ + Sphingoid bases (RHEA:45297), catalysed by SMPD2 (Homo sapiens), SMPD3 (Homo sapiens)
Proteins acting on it or on its members in Homo sapiens (Human): SMPD2 (Sphingomyelin phosphodiesterase 2), SMPD3 (Sphingomyelin phosphodiesterase 3)